Temtamy preaxial brachydactyly syndrome
KEGG disease H01497
Category: Congenital malformation

Temtamy preaxial brachydactyly syndrome (TPBS) is an autosomal recessive rare disorder that is caused by the mutations in the CHSY1 gene. CHSY1 encodes chondroitin synthase 1 involving in the biosynthesis of chondroitin sulfate and perhaps affecting bone morphogenetic protein (BMP) signaling. The loss-of-function mutations in the protein cause defects in multiple development processes. The major features include limb malformations, short stature, hearing loss, delayed motor and mental development, facial dysmorphism and dental anomalies.

Genes:
CHSY1 (chondroitin sulfate synthase 1)

Pathways:
Glycosaminoglycan biosynthesis - chondroitin sulfate / dermatan sulfate (hsa00532)

Networks:
Glycosaminoglycan biosynthesis (nt06029)

Classification:
Human diseases in ICD-11 classification > 20 Developmental anomalies > Multiple developmental anomalies or syndromes > LD26  Syndromes with limb anomalies as a major feature
Pathway-based classification of diseases > Glycan/glycoprotein metabolism > nt06029  Glycosaminoglycan biosynthesis

Cross-references:
ICD-11: LD26.6Y
MeSH: C536958
OMIM: 605282

References:
Li Y et al. Temtamy preaxial brachydactyly syndrome is caused by loss-of-function mutations in chondroitin synthase 1, a potential target of BMP signaling. Am J Hum Genet 87:757-67 (2010) doi:10.1016/j.ajhg.2010.10.003
Sher G and Naeem M. A novel CHSY1 gene mutation underlies Temtamy preaxial brachydactyly syndrome in a Pakistani family. Eur J Med Genet 57:21-4 (2014) doi:10.1016/j.ejmg.2013.11.001
